Proteasome-mediated proteolysis of ubiquinated proteins

Organism: Plasmodium falciparum 3D7
Source: Malaria Parasite Metabolic Pathways (MPMP)

Category: Biochemistry > Post-translational - Ubiquitin-dependent processes

Roles in the map and the genes that fill them:
- 26S protease regulatory subunit 10B, putative; 26S proteasome AAA-ATPase subunit RPT4, putative (EC 3.6.4.8): PF3D7_1306400
- 26S protease regulatory subunit 6B, putative; 26S proteasome AAA-ATPase subunit RPT3 (EC 3.6.4.8): PF3D7_0413600
- a subunits 1-7 (EC 3.4.25.1): PF3D7_0108000 (proteasome subunit beta type-3, putative); PF3D7_0317000 (proteasome subunit alpha type-3, putative); PF3D7_0518300 (proteasome subunit beta type-1, putative); PF3D7_0608500 (proteasome subunit alpha type-2, putative); PF3D7_0727400 (proteasome subunit alpha type-5, putative); PF3D7_0803800 (proteasome subunit beta type-4); PF3D7_0807500 (proteasome subunit alpha type-6, putative); PF3D7_0931800 (proteasome subunit beta type-6, putative); PF3D7_1011400 (proteasome subunit beta type-5); PF3D7_1327900 (conserved Plasmodium protein, unknown function); PF3D7_1353800 (proteasome subunit alpha type-4, putative); PF3D7_1353900 (proteasome subunit alpha type-7, putative); PF3D7_1470900 (proteasome subunit beta type-2, putative); PF3D7_1474800 (proteasome subunit alpha type-1, putative)
- Ariadne: PF3D7_0303800 (IBR domain protein, putative)
- b subunits 1-7 (EC 3.4.25.1): PF3D7_0108000 (proteasome subunit beta type-3, putative); PF3D7_0518300 (proteasome subunit beta type-1, putative); PF3D7_0803800 (proteasome subunit beta type-4); PF3D7_0931800 (proteasome subunit beta type-6, putative); PF3D7_1011400 (proteasome subunit beta type-5); PF3D7_1327900 (conserved Plasmodium protein, unknown function); PF3D7_1470900 (proteasome subunit beta type-2, putative)
- Base subunits: PF3D7_0205900 (26S proteasome regulatory subunit RPN1, putative); PF3D7_0807800 (26S proteasome regulatory subunit RPN10, putative)
- Base subunits (EC 3.6.4.8): PF3D7_0413600 (26S protease regulatory subunit 6B, putative; 26S proteasome AAA-ATPase subunit RPT3); PF3D7_1008400 (26S protease regulatory subunit 4, putative); PF3D7_1130400 (26S protease regulatory subunit 6A, putative); PF3D7_1248900 (26S protease regulatory subunit 8, putative); PF3D7_1306400 (26S protease regulatory subunit 10B, putative; 26S proteasome AAA-ATPase subunit RPT4, putative); PF3D7_1311500 (26S protease regulatory subunit 7, putative; 26S proteasome AAA-ATPase subunit RPT1, putative)
- Base subunits (EC 3.4.25.1): PF3D7_1466300 (26S proteasome regulatory subunit RPN2, putative)
- cGMP-dependent protein kinase (EC 2.7.11.12): PF3D7_1436600
- E2 (EC 2.3.2.23): PF3D7_1203900 (ubiquitin-conjugating enzyme E2); PF3D7_1356300 (ubiquitin-conjugating enzyme E2, putative)
- E3 ubiquitin ligase (EC 2.3.2.31): PF3D7_0826100 (HECT-like E3 ubiquitin ligase, putative)
- Lid subunits: PF3D7_0205400 (PCI domain-containing protein, putative); PF3D7_0317800 (26s proteasome non-atpase regulatory subunit 9, putative); PF3D7_0912900 (26S proteasome regulatory subunit RPN8, putative); PF3D7_1129200 (26S proteasome regulatory subunit RPN7, putative); PF3D7_1338100 (26S proteasome regulatory subunit RPN3, putative); PF3D7_1368100 (26S proteasome regulatory subunit RPN11, putative); PF3D7_1402300 (26S proteasome regulatory subunit RPN6)
- Lid subunits (EC 3.4.25.1): PF3D7_0312300 (26S proteasome regulatory subunit RPN12, putative); PF3D7_1017900 (26S proteasome regulatory subunit p55, putative); PF3D7_1030500 (26S proteasome regulatory subunit RPN9, putative)
- PI31: PF3D7_1010100 (pi31 domain-containing protein, putative)
- PITH domain-containing protein, putative: PF3D7_1330000 (pith domain-containing protein, putative)
- polyubiquitin: PF3D7_1211800
- Proteasome activator p28: PF3D7_0907700 (proteasome activator 28)
- proteasome assembly chaperone 4: PF3D7_0723600 (proteasome assembly chaperone 4, putative)
- Proteasome ATPase (EC 3.6.4.8): PF3D7_1008400 (26S protease regulatory subunit 4, putative); PF3D7_1130400 (26S protease regulatory subunit 6A, putative); PF3D7_1248900 (26S protease regulatory subunit 8, putative); PF3D7_1311500 (26S protease regulatory subunit 7, putative; 26S proteasome AAA-ATPase subunit RPT1, putative)
- Proteasome regulatory component: PF3D7_0707400 (AAA family ATPase, putative)
- Ubiquitin: PF3D7_0815700 (apicoplast ubiquitin-like protein aubl); PF3D7_0818500 (zinc finger protein, putative); PF3D7_1314800 (ubiquitin-like protein, putative); PF3D7_1365900 (ubiquitin-60S ribosomal protein L40)
- ubiquitin: PF3D7_0922100 (ubiquitin-like protein, putative); PF3D7_1132000 (ubiquitin-like protein, putative)
- Ubiquitin activating enzyme E1 (EC 6.2.1.45): PF3D7_0817000 (NEDD8-activating enzyme E1 catalytic subunit, putative); PF3D7_1225800 (ubiquitin-activating enzyme E1); PF3D7_1237000 (SUMO-activating enzyme subunit 2); PF3D7_1333200 (ubiquitin-activating enzyme)
- ubiquitin carboxyl-terminal hydrolase (EC 3.4.19.12): PF3D7_1414700 (ubiquitin carboxyl-terminal hydrolase, putative); PF3D7_1460400 (ubiquitin carboxyl-terminal hydrolase isozyme L3)
- ubiquitin carboxyl-terminal hydrolase 1, putative (EC 3.4.19.12): PF3D7_0104300
- ubiquitin carboxyl-terminal hydrolase 13, putative (EC 3.4.19.12): PF3D7_0413900
- ubiquitin carboxyl-terminal hydrolase 14 (EC 3.4.19.12): PF3D7_0527200
- ubiquitin carboxyl-terminal hydrolase 2, putative (EC 3.4.19.12): PF3D7_0516700
- ubiquitin carboxyl-terminal hydrolase uch54 (EC 3.4.19.12): PF3D7_1117100
- ubiquitin carboxyl-terminal hydrolase, putative (EC 3.4.19.12): PF3D7_0722300; PF3D7_0726500
- Ubiquitin conjugating factor E4 B (EC 6.3.2.19): PF3D7_0826500 (ubiquitin conjugation factor E4 B, putative)
- ubiquitin specific protease (EC 3.4.19.12): PF3D7_0403500 (ubiquitin specific protease, putative); PF3D7_0904600 (ubiquitin specific protease, putative)
- Ubiquitin-conjugating enzyme E2 (EC 2.3.2.23): PF3D7_0319300 (ubiquitin-conjugating enzyme E2, putative); PF3D7_0527100 (ubiquitin-conjugating enzyme E2 13); PF3D7_0606200 (ubiquitin-conjugating enzyme E2 PEX4, putative); PF3D7_0915100 (SUMO-conjugating enzyme UBC9); PF3D7_1033900 (ubiquitin-conjugating enzyme e2, putative); PF3D7_1243700 (ubiquitin-conjugating enzyme E2, putative); PF3D7_1345500 (ubiquitin-conjugating enzyme E2)
- ubiquitin-conjugating enzyme E2, putative (EC 2.3.2.23): PF3D7_0305700 (ubiquitin-conjugating enzyme mms2, putative); PF3D7_0812600; PF3D7_1412900
- Ubiquitin-protein ligase E3 (EC 6.3.2.19): PF3D7_0312100 (E3 ubiquitin-protein ligase, putative)
- Ubiquitin-protein ligase E3 (EC 2.3.2.31): PF3D7_0316900 (E3 ubiquitin-protein ligase, putative); PF3D7_0319100 (E3 ubiquitin-protein ligase RBX1, putative); PF3D7_0627300 (E3 ubiquitin-protein ligase RNF5, putative); PF3D7_0628100 (hect domain-containing protein 1, putative); PF3D7_0707700 (E3 ubiquitin-protein ligase, putative); PF3D7_1119400 (ubiquitin-protein ligase, putative)
- Ubiquitin-protein ligase E3 (EC 2.3.2.26): PF3D7_0704600 (HECT-type E3 ubiquitin ligase UT)
- UMP1: PF3D7_0528000 (proteasome maturation factor UMP1, putative)
